EC 1.14.13.160: (2,2,3-trimethyl-5-oxocyclopent-3-enyl)acetyl-CoA 1,5-monooxygenase

Reaction catalysed:
- [(1R)-2,2,3-trimethyl-5-oxocyclopent-3-enyl]acetyl-CoA + NADPH + O2 + H(+) = [(2R)-3,3,4-trimethyl-6-oxo-3,6-dihydro-1H-pyran-2-yl]acetyl-CoA + NADP(+) + H2O
Other names: 2-oxo-Delta(3)-4,5,5-trimethylcyclopentenylacetyl-CoA 1,2-monooxygenase; 2-oxo-Delta(3)-4,5,5-trimethylcyclopentenylacetyl-CoA monooxygenase; OTEMO
Comments:
- Forms part of the catabolism of camphor.
- It acts on the CoA ester in preference to the free acid.
Class: Oxidoreductases (EC 1.-.-.-) > Acting on paired donors, with incorporation or reduction of molecular oxygen. The oxygen incorporated need not be derived from O2 (EC 1.14.-.-) > With NADH or NADPH as one donor, and incorporation of one atom of oxygen (EC 1.14.13.-)
Rhea reactions: [(1R)-2,2,3-trimethyl-5-oxocyclopent-3-enyl]acetyl-CoA + NADPH + O2 + H(+) = [(2R)-3,3,4-trimethyl-6-oxo-3,6-dihydro-1H-pyran-2-yl]acetyl-CoA + NADP(+) + H2O (RHEA:33015)
Cofactors recorded on its proteins: FAD (1)
Pathways recorded on its proteins:
- Terpene metabolism; (R)-camphor degradation (1)

Swiss-Prot proteins (1 in 1 organisms):
- Pseudomonas putida (Arthrobacter siderocapsulatus): otemo (H3JQW0)
